Text mining of the figure suggests these Homo sapiens genes: MIR708, IGF2BP1, MKI67, PTGS2, RGS4, PTEN, CD44, ACTB, MAPK4, RAC1, AKT1, C2, MIR625, HCG11, GHET1

Caption: The roles of IGF2BP1 in promoting and suppressing tumor growth and invasion via regulating different mRNA targets, under the modulation of upstream non-coding RNAs. (1) Some miRNAs/lncRNAs upregulate or downregulate IGF2BP1 expression levels. (2) IGF2BP1 promotes the expression of c-MYC and MKI67 by stabilizing their transcripts and promotes tumor cell proliferation and growth (a, b). In addition, IGF2BP1 elevates CD44 and PTEN expression via preventing mRNA turnover. The enhancement of CD44 expression induces the formation of invadopodia and therefore may promote the tumor cell migration and invasiveness (f, j). Elevation of PTEN inhibits PIP3/PIP2 ratios and then interferes with the activation of RAC1, which enhances cell polarization and thus contributes to directed tumor cell migration as well as tumor invasion (e, j). IGF2BP1 suppresses the expression of MAPK4 and ACTB through interfering with mRNA translation (g, h). The inhibition of MAPK4 antagonizes MK5-directed phosphorylation of HSP27. PHSP27 at both residues induces the degradation of oligomers and increases the sequestering of actin monomers by the phosphorylated protein. The reduced ACTB also decreases G-actin levels. This shifts the cellular G-/F-actin equilibrium contributes to cell adhesion and actin dynamics and finally promotes cell migration velocity (I) [, –, , ]. Furthermore, IGF2BP1 promotes RGS4 expression and thus indirectly depresses tumor cell invasion (d). IGF2BP1 inhibits PTGS2 expression (c). The reduction of PTGS2 indirectly promotes tumor cell invasion and releases the suppression for cell apoptosis (C1, C2) []. C-Myc and IGF2BP1 constitute a potential feedback mechanism to reciprocally regulate expression of each other (k) []. The hypermethylation of promoter in IGF2BP1 leads to its expression silencing (m) [, ].The gray dotted lines show that the interaction of the depicted pathways needs to be explored. The part of Fig. 2 including pathway from (e, f, h, and g to i and j is adapted from the Figure 3 of the paper by Stohr et al. []
Paper: Insulin-like growth factor 2 mRNA-binding protein 1 (IGF2BP1) in cancer. Xinwei Huang, et al. J Hematol Oncol. 2018;11:88. PMC6025799, Fig. 2
Pathway figure: Roles of IGF2BP1 in promoting and suppressing tumor growth and invasion via regulating different mRNA targets, under the modulation of upstream non-coding RNAs
